Relations of Homo sapiens FTCDNL1 in Comparative Toxicogenomics Database, through Pathway Commons

FTCDNL1 is affected by benzo[a]pyrene [PMID 32234424]; clothianidin [PMID 29044138]; cyclosporin A [PMID 27989131]; formaldehyde [PMID 27664576].